Relations of Homo sapiens ABALON in Comparative Toxicogenomics Database, through Pathway Commons

ABALON is affected by aristolochic acid A [PMID 33212167]; sodium arsenite [PMID 34032870].